Lipoic Acid Metabolism (SMP0000793, PW000770)

Organism: Escherichia coli
Category: Metabolite Pathway / Metabolic

Description:
Lipoic acid metabolism starts with caprylic acid being introduced into the cytoplasm, however, no transporter has been identified yet. i) Once caprylic acid is in the cytoplasm, it can react with a holo-acp through an ATP-driven 2-acylglycerophosphoethanolamine acyltransferase/acyl-ACP synthetase resulting in pyrophosphate, AMP, and octanoyl-[acp]. The latter compound can also be obtained from palmitate biosynthesis. ii) Octanoyl-acp then interacts with a lipoyl-carrier protein L-lysine through an octanoyltransferase resulting in a hydrogen ion, a holo-acyl-acp, and an N6-(octanoyl)lysine. iii) N6-(octanoyl)lysine reacts with an S-adenosylmethionine, a sulfurated[sulfur carrier], and a reduced ferredoxin through a lipoate-protein ligase A, resulting in a 5-deoxyadenosine, an L-methionine, an unsulfurated [sulfur carrier], oxidized ferredoxin, and protein N6-(octanoyl)lysine. Caprylic acid can also interact with ATP and a lipoyl-carrier protein-L-lysine through a lipoate-protein ligase A resulting in an AMP, pyrophosphate, hydrogen ion, and protein N6-(octanoyl)lysine. The latter compound reacts with an S-adenosylmethionine, a sulfurated[sulfur carrier] and a reduced ferredoxin through a lipoate-protein ligase A, resulting in a 5-deoxyadenosine, an L-methionine, an unsulfurated [sulfur carrier], oxidized ferredoxin, and a protein N6-(octanoyl)lysine. R-Lipoic acid can be absorbed from the environment, as seen in studies by Morris TW. In this pathway, the lipoyl-protein ligase LplA utilizes pre-existing lipoate that has been imported from outside the cell, and thus catalyzes a salvage pathway. Lipoic acid interacts with ATP and hydrogen ion through a lipoyl-protein ligase A, resulting in a pyrophosphate and a lipoyl-AMP (lipoyl-adenylate). This compound then interacts with a lipoyl-carrier protein-L-lysine through a lipoate-protein ligase A resulting in an AMP, a hydrogen ion, and a protein N6-(lipoyl) lysine. It has been suggested that the conversion of octanoylated-domains into lipoylated ones described in this pathway may be a type of a repair pathway, activated only if the other lipoate biosynthetic pathways are malfunctioning.

Reactions and transport:
1. Transport: Caprylic acid [Periplasmic Space] => Caprylic acid [Cytosol]
2. a [lipoyl-carrier protein]-L-lysine + Caprylic acid + Adenosine triphosphate => Protein N6-(octanoyl)lysine + Hydrogen Ion + Adenosine monophosphate + Pyrophosphate; enzyme: Lipoate-protein ligase A (lplA); EC 2.7.7.63
3. 2 a sulfurated [sulfur carrier] + Protein N6-(octanoyl)lysine + 2 Reduced ferredoxin + 2 S-Adenosylmethionine => an unsulfurated [sulfur carrier] + 2 5'-Deoxyadenosine + Oxidized ferredoxin + Protein N6-(lipoyl)lysine + 2 L-Methionine; enzyme: Lipoate-protein ligase A (lplA); in Cytosol
4. Transport: (R)-lipoic acid [Periplasmic Space] => (R)-lipoic acid [Cytosol]
5. Hydrogen ion + (R)-lipoic acid + Adenosine triphosphate => Lipoyl-AMP + Pyrophosphate; enzyme: Lipoate-protein ligase A (lplA)
6. Lipoyl-AMP + a [lipoyl-carrier protein]-L-lysine => Hydrogen Ion + Adenosine monophosphate + Protein N6-(lipoyl)lysine; enzyme: Lipoate-protein ligase A (lplA); EC 2.7.7.63; in Cytoplasm
7. a holo-[acyl-carrier protein] + Caprylic acid + Adenosine triphosphate => Adenosine monophosphate + Pyrophosphate + Octanoyl-[acyl-carrier protein]; enzyme: Bifunctional protein aas (aas); EC 2.3.1.40
8. a [lipoyl-carrier protein]-L-lysine + Octanoyl-[acyl-carrier protein] => Hydrogen Ion + a holo-[acyl-carrier protein] + Protein N6-(octanoyl)lysine; enzyme: Octanoyltransferase (lipB); EC 2.3.1.181; in Cytosol

Linked pathways:
Palmitate Biosynthesis (SMP0000818) via Octanoyl-[acyl-carrier protein]

Proteins:
Oxidized ferredoxin; Reduced ferredoxin; Protein N6-(octanoyl)lysine; Protein N6-(lipoyl)lysine; Octanoyltransferase (lipB, P60720); Octanoyl-[acyl-carrier protein]; Bifunctional protein aas (aas, P31119); Lipoate-protein ligase A (lplA, P32099)

Metabolites:
(R)-lipoic acid; 5'-Deoxyadenosine; Adenosine monophosphate; Adenosine triphosphate; Caprylic acid; Hydrogen Ion; Hydrogen ion; L-Methionine; Lipoyl-AMP; Pyrophosphate; S-Adenosylmethionine; a [lipoyl-carrier protein]-L-lysine; a holo-[acyl-carrier protein]; a sulfurated [sulfur carrier]; an unsulfurated [sulfur carrier]

References:
PMID 11395404, PMID 814874, PMID 11153271, PMID 11106496, PMID 8002607, PMID 11834738, PMID 2188967, PMID 8444795, PMID 6794598, PMID 1655709, PMID 14700636, PMID 8206909, PMID 7610040, PMID 8300626, PMID 9278503, PMID 16738553, PMID 890